Pathway figure: Bile acid biosynthesis and enterohepatic circulation
Paper: Differential roles of individual bile acid in physiology and disease. Mingjie Fan, et al. Pharmacol Res. 2025 Aug;218(NA). PMC13135775, F2
Text mining of the figure suggests these Homo sapiens genes: CYP27A1, CYP7A1, CYP39A1, CYP46A1, CYP7B1, CYP8B1, BAS, GCA

Caption: Bile acid biosynthesis and enterohepatic circulation. Bile acids (BAs) are synthesized via two major pathways: [1] The classic pathway initiated by CYP7A1 in hepatocytes, where cholesterol undergoes an enzymatic cascade culminating in CA production via CYP8B1-mediated 12α-hydroxylation; and [2] The alternative pathway originating from mitochondrial CYP27A1, with CYP7B1 catalyzing the formation of CDCA of other tissues. In the brain, cholesterol is first converted to 24S-hydroxycholesterol by CYP46A1, then transported to hepatocytes for conversion to CA via CYP39A1. Newly synthesized BAs are primarily conjugated with glycine or taurine before storage in the gallbladder. Gut microbiota metabolizes primary BAs into secondary bile acids, including LCA, DCA, and UDCA. Most BAs are reabsorbed in the ileum via passive diffusion or active transport to return through portal vein back to hepatocytes, completing the enterohepatic circulation (~95 %). A small fraction is excreted in feces and urine (~5 %). Abbreviations: CYP7A1, cholesterol 7α-hydroxylase；CYP8B1, sterol 12α-hydroxylase; CYP27A1, sterol 27-hydroxylase; CYP7B1, oxysterol 7α- hydroxylase; CYP39A1, CYP46A1, 24-hydroxylase; CYP39A1, oxysterol 7α-hydroxylase; CA, cholic acid; CDCA, chenodeoxycholic acid; LCA, lithocholic acid; DCA, deoxycholic acid; UDCA, ursodeoxycholic acid; BSH, bile salt hydrolase
